EC 2.4.1.5, dextransucrase (SABIO-RK enzyme)
Other names: sucrose:(1->6)-alpha-D-glucan 6-alpha-D-glucosyltransferase; sucrose 6-glucosyltransferase; SGE; CEP; sucrose-1,6-alpha-glucan glucosyltransferase; sucrose:1,6-alpha-D-glucan 6-alpha-D-glucosyltransferase
Class: Transferases > Glycosyltransferases > Hexosyltransferases

Reactions measured:
- Sucrose + Dextran <-> D-Fructose + Dextran